EC 3.4.21.37: leukocyte elastase

Reaction catalysed:
- Hydrolysis of proteins, including elastin. Preferential cleavage: Val-|-Xaa > Ala-|-Xaa
Other names: bone marrow serine protease; lysosomal elastase; medullasin; neutrophil elastase
Comments:
- Differs from pancreatic elastase in specificity on synthetic substrates and in inhibitor sensitivity.
- Belongs to peptidase family S1.
- Formerly EC 3.4.4.7 and EC 3.4.21.11.
Class: Hydrolases (EC 3.-.-.-) > Acting on peptide bonds (peptidases) (EC 3.4.-.-) > Serine endopeptidases (EC 3.4.21.-)

Swiss-Prot proteins (2 in 2 organisms):
- Homo sapiens (Human): ELANE (P08246)
- Mus musculus (Mouse): Elane (Q3UP87)
